ABA-independent signaling pathway in response to cold, heat, and osmotic stress
Abiotic Stress Signaling in Wheat – An Inclusive Overview of Hormonal Interactions During Abiotic Stress Responses in Wheat. Kumar Abhinandan, et al. Front Plant Sci. 2018;9:734. PMC6004395, F2

ABA-independent signaling pathway in response to cold, heat, and osmotic stress. The stress is perceived by receptor/ion channel such as OSCA1 and COLD1 present on the plasma membrane. ABA-independent signaling in response to cold stress is mediated by the ICE1 signaling cascade involving DREB. Osmotic stress is transduced in a similar manner as cold stress but can activate stress response by regulating ZFHD and NAC transcription factors. Heat stress can activate stress response through induction of ROS. This leads to activation of MPKs, protein kinases (PKs) and other phosphatases, that can trigger the Heat Shock Factors (HSF), which is kept from entering the nucleus by HSPs (HSP70/90 complex). An increase in misfolded cytosolic proteins following heat shock, can destabilize this complex allowing HSF to enter the nucleus and induce transcription of stress responsive genes by binding to their HSE.
